Reaction: benzylglucosinolate aglycone = benzyl thiocyanate + sulfate
Mass and charge balanced.

The same reaction in each source database:
- ModelSEED: benzylglucosinolate aglycone = Sulfate + Benzyl thiocyanate

Names: RXN-12026.c
EC numbers: 4.99.1.M6
Source identifiers: ModelSEED rxn22322
MetaNetX MNXR196652
